palmitate biosynthesis II (type II fatty acid synthase) (MetaCyc pathway; reactions matched in BKMS-react)

1. a dodecanoyl-[acyl-carrier protein] + H2O = an [acyl-carrier protein] + dodecanoate
   enzyme: oleoyl-[acyl-carrier-protein] hydrolase (EC 3.1.2.14) [Homo sapiens FASN, OLAH; Mus musculus Fasn, Olah; Saccharomyces cerevisiae S288C FAS1; Escherichia coli K-12 tesA; Arabidopsis thaliana FATA, FATA2]; dodecanoyl-[acyl-carrier-protein] hydrolase (EC 3.1.2.21)
   note: natural substrates
   ids: KEGG R04014; MetaCyc 3.1.2.21-RXN; SABIO-RK 3749; BRENDA BR2506,BS12699
2. (3R)-3-hydroxyoctanoyl-[acyl-carrier protein] = (2E)-2-octenoyl-[acyl-carrier protein] + H2O
   enzyme:  (EC 4.2.1); 3-hydroxyacyl-[acyl-carrier-protein] dehydratase (EC 4.2.1.59) [Homo sapiens FASN, HTD2; Mus musculus Fasn; Saccharomyces cerevisiae S288C FAS1; Escherichia coli K-12 fabA, fabZ; Arabidopsis thaliana MTHD; Bacillus subtilis subsp. subtilis str. 168 fabZ];  (EC 2.3.1); fatty-acid synthase system (EC 2.3.1.85) [Homo sapiens FASN; Mus musculus Fasn]; fatty-acyl-CoA synthase system (EC 2.3.1.86) [Saccharomyces cerevisiae S288C FAS1, FAS2]
   note: natural substrates
   ids: KEGG R04537; MetaCyc 4.2.1.59-RXN; BRENDA BR437
3. ATP + a long-chain fatty acid + CoA = AMP + diphosphate + a long-chain fatty acyl-CoA
   enzyme: 4-coumarate-CoA ligase (EC 6.2.1.12) [Arabidopsis thaliana 4CL1, 4CL2, 4CL3, 4CL4, 4CLL1, 4CLL2, 4CLL3, 4CLL6, 4CLL8]; long-chain-fatty-acid-CoA ligase (EC 6.2.1.3) [Homo sapiens ACSBG1, ACSBG2, ACSL1, ACSL3, ACSL4, ACSL5, ACSL6, SLC27A1, SLC27A2, SLC27A3, SLC27A4, SLC27A5; Mus musculus Acsbg1, Acsbg2, Acsl1, Acsl3, Acsl4, Acsl5, Acsl6, Slc27a1, Slc27a2, Slc27a3, Slc27a4, Slc27a5; Saccharomyces cerevisiae S288C FAA1, FAA2, FAA3, FAA4; Escherichia coli K-12 fadD; Arabidopsis thaliana LACS1, LACS2, LACS3, LACS4, LACS5, LACS6, LACS7, LACS8, LACS9; Bacillus subtilis subsp. subtilis str. 168 lcfA, lcfB]; phenylacetate-CoA ligase (EC 6.2.1.30) [Escherichia coli K-12 paaK]; OPC-8:CoA ligase (EC 6.2.1.B3); firefly luciferase (EC 1.13.12.7)
   note: general reaction; natural substrates
   ids: KEGG R00390,R01280; MetaCyc RXN-16380,RXN-7904,RXN-9623; SABIO-RK 10953,1496; BRENDA BR82,BS287
4. hexadecanoyl-[acyl-carrier protein] + H2O = [acyl-carrier protein] + hexadecanoate
   enzyme: oleoyl-[acyl-carrier-protein] hydrolase (EC 3.1.2.14) [Homo sapiens FASN, OLAH; Mus musculus Fasn, Olah; Saccharomyces cerevisiae S288C FAS1; Escherichia coli K-12 tesA; Arabidopsis thaliana FATA, FATA2]; dodecanoyl-[acyl-carrier-protein] hydrolase (EC 3.1.2.21); fatty-acid synthase system (EC 2.3.1.85) [Homo sapiens FASN; Mus musculus Fasn]
   note: the last step (thioester-hydrolysing) of fatty-acid synthase (ec 2.3.1.85, see R05188, map00061); natural substrates, generic, protein
   ids: KEGG R01706; MetaCyc RXN-9549; BRENDA BS12701
5. acetoacetyl-[acyl-carrier protein] + NADPH = D-beta-hydroxybutyryl-[acyl-carrier protein] + NADP+
   enzyme:  (EC 1.1.1); 3-oxoacyl-[acyl-carrier-protein] reductase (EC 1.1.1.100) [Homo sapiens CBR4, FASN; Mus musculus Cbr4, Fasn; Saccharomyces cerevisiae S288C OAR1, FAS2; Escherichia coli K-12 fabG; Arabidopsis thaliana At1g24360; Bacillus subtilis subsp. subtilis str. 168 fabG];  (EC 2.3.1); fatty-acid synthase system (EC 2.3.1.85) [Homo sapiens FASN; Mus musculus Fasn]; fatty-acyl-CoA synthase system (EC 2.3.1.86) [Saccharomyces cerevisiae S288C FAS1, FAS2]
   note: natural substrates
   ids: KEGG R04533; MetaCyc RXN-9514; BRENDA BS186945
6. (3R)-3-hydroxydecanoyl-[acyl-carrier protein] = 2-decenoyl-[acyl-carrier protein] + H2O
   enzyme:  (EC 2.3.1); fatty-acid synthase system (EC 2.3.1.85) [Homo sapiens FASN; Mus musculus Fasn]; fatty-acyl-CoA synthase system (EC 2.3.1.86) [Saccharomyces cerevisiae S288C FAS1, FAS2];  (EC 4.2.1); 3-hydroxyacyl-[acyl-carrier-protein] dehydratase (EC 4.2.1.59) [Homo sapiens FASN, HTD2; Mus musculus Fasn; Saccharomyces cerevisiae S288C FAS1; Escherichia coli K-12 fabA, fabZ; Arabidopsis thaliana MTHD; Bacillus subtilis subsp. subtilis str. 168 fabZ]
   note: This enzyme is different from EC 4.2.1.60, since the later is specific for C10 chain length, and is used in the synthesis of unsaturated fatty acids, while this enzyme accepts a broad substrate range and is used in the synthesis of saturated fatty acids.; natural substrates
   ids: KEGG R04535; MetaCyc RXN-9655; BRENDA BS2050
7. trans-2-decenoyl-[acyl-carrier protein] + NADH = decanoyl-[acyl-carrier protein] + NAD+
   enzyme: enoyl-[acyl-carrier-protein] reductase (NADH) (EC 1.3.1.9) [Saccharomyces cerevisiae S288C FAS1; Escherichia coli K-12 fabI; Arabidopsis thaliana MOD1; Bacillus subtilis subsp. subtilis str. 168 fabI];  (EC 2.3.1)
   note: natural substrates
   ids: KEGG R04961; MetaCyc RXN-9660; BRENDA BS258648
8. 2-octenoyl-[acyl-carrier protein] + NADH = octanoyl-[acyl-carrier protein] + NAD+
   enzyme:  (EC 2.3.1); enoyl-[acyl-carrier-protein] reductase (NADH) (EC 1.3.1.9) [Saccharomyces cerevisiae S288C FAS1; Escherichia coli K-12 fabI; Arabidopsis thaliana MOD1; Bacillus subtilis subsp. subtilis str. 168 fabI]
   note: natural substrates
   ids: KEGG R04958; MetaCyc RXN-9659; BRENDA BS258652
9. 2-dodecenoyl-[acyl-carrier protein] + NADH = dodecanoyl-[acyl-carrier protein] + NAD+
   enzyme: trans-2-enoyl-CoA reductase (NADPH) (EC 1.3.1.38) [Homo sapiens PECR; Mus musculus Pecr]; enoyl-[acyl-carrier-protein] reductase (NADPH, Re-specific) (EC 1.3.1.39) [Homo sapiens FASN; Mus musculus Fasn]; enoyl-[acyl-carrier-protein] reductase (NADH) (EC 1.3.1.9) [Saccharomyces cerevisiae S288C FAS1; Escherichia coli K-12 fabI; Arabidopsis thaliana MOD1; Bacillus subtilis subsp. subtilis str. 168 fabI];  (EC 2.3.1)
   note: natural substrates
   ids: KEGG R04724; MetaCyc RXN-9661; SABIO-RK 4380; BRENDA BS258654
10. butyryl-[acyl-carrier protein] + malonyl-[acyl-carrier protein] = beta-ketohexanoyl-[acyl-carrier protein] + CO2 + [acyl-carrier protein]
   enzyme:  (EC 2.3.1); beta-ketoacyl-[acyl-carrier-protein] synthase II (EC 2.3.1.179) [Escherichia coli K-12 fabF; Bacillus subtilis subsp. subtilis str. 168 fabF]; beta-ketoacyl-[acyl-carrier-protein] synthase I (EC 2.3.1.41) [Homo sapiens FASN, OXSM; Mus musculus Fasn, Oxsm; Saccharomyces cerevisiae S288C CEM1, FAS2; Escherichia coli K-12 fabB; Arabidopsis thaliana KAS1, KAS2, KAS]; fatty-acid synthase system (EC 2.3.1.85) [Homo sapiens FASN; Mus musculus Fasn]; fatty-acyl-CoA synthase system (EC 2.3.1.86) [Saccharomyces cerevisiae S288C FAS1, FAS2]
   note: natural substrates
   ids: KEGG R04952; MetaCyc RXN-9516; SABIO-RK 4590; BRENDA BS320867
11. hexanoyl-[acyl-carrier protein] + malonyl-[acyl-carrier protein] = 3-oxooctanoyl-[acyl-carrier protein] + CO2 + [acyl-carrier protein]
   enzyme:  (EC 2.3.1); beta-ketoacyl-[acyl-carrier-protein] synthase II (EC 2.3.1.179) [Escherichia coli K-12 fabF; Bacillus subtilis subsp. subtilis str. 168 fabF]; beta-ketoacyl-[acyl-carrier-protein] synthase I (EC 2.3.1.41) [Homo sapiens FASN, OXSM; Mus musculus Fasn, Oxsm; Saccharomyces cerevisiae S288C CEM1, FAS2; Escherichia coli K-12 fabB; Arabidopsis thaliana KAS1, KAS2, KAS]; fatty-acid synthase system (EC 2.3.1.85) [Homo sapiens FASN; Mus musculus Fasn]; fatty-acyl-CoA synthase system (EC 2.3.1.86) [Saccharomyces cerevisiae S288C FAS1, FAS2]
   note: natural substrates
   ids: KEGG R04957; MetaCyc RXN-9523; SABIO-RK 4595; BRENDA BS320869
12. octanoyl-[acyl-carrier protein] + malonyl-[acyl-carrier protein] = 3-oxodecanoyl-[acyl-carrier protein] + CO2 + [acyl-carrier protein]
   enzyme:  (EC 2.3.1); beta-ketoacyl-[acyl-carrier-protein] synthase II (EC 2.3.1.179) [Escherichia coli K-12 fabF; Bacillus subtilis subsp. subtilis str. 168 fabF]; beta-ketoacyl-[acyl-carrier-protein] synthase I (EC 2.3.1.41) [Homo sapiens FASN, OXSM; Mus musculus Fasn, Oxsm; Saccharomyces cerevisiae S288C CEM1, FAS2; Escherichia coli K-12 fabB; Arabidopsis thaliana KAS1, KAS2, KAS]; fatty-acid synthase system (EC 2.3.1.85) [Homo sapiens FASN; Mus musculus Fasn]; fatty-acyl-CoA synthase system (EC 2.3.1.86) [Saccharomyces cerevisiae S288C FAS1, FAS2]
   note: natural substrates
   ids: KEGG R04960; MetaCyc RXN-9527; SABIO-RK 4598; BRENDA BS320870
13. dodecanoyl-[acyl-carrier protein] + malonyl-[acyl-carrier protein] = 3-oxotetradecanoyl-[acyl-carrier protein] + CO2 + [acyl-carrier protein]
   enzyme:  (EC 2.3.1); beta-ketoacyl-[acyl-carrier-protein] synthase II (EC 2.3.1.179) [Escherichia coli K-12 fabF; Bacillus subtilis subsp. subtilis str. 168 fabF]; beta-ketoacyl-[acyl-carrier-protein] synthase I (EC 2.3.1.41) [Homo sapiens FASN, OXSM; Mus musculus Fasn, Oxsm; Saccharomyces cerevisiae S288C CEM1, FAS2; Escherichia coli K-12 fabB; Arabidopsis thaliana KAS1, KAS2, KAS]; fatty-acid synthase system (EC 2.3.1.85) [Homo sapiens FASN; Mus musculus Fasn]; fatty-acyl-CoA synthase system (EC 2.3.1.86) [Saccharomyces cerevisiae S288C FAS1, FAS2]
   note: natural substrates
   ids: KEGG R04726; MetaCyc RXN-9535; SABIO-RK 4382; BRENDA BS320872
14. tetradecanoyl-[acyl-carrier protein] + malonyl-[acyl-carrier protein] = 3-oxohexadecanoyl-[acyl-carrier protein] + CO2 + [acyl-carrier protein]
   enzyme:  (EC 2.3.1); beta-ketoacyl-[acyl-carrier-protein] synthase II (EC 2.3.1.179) [Escherichia coli K-12 fabF; Bacillus subtilis subsp. subtilis str. 168 fabF]; beta-ketoacyl-[acyl-carrier-protein] synthase I (EC 2.3.1.41) [Homo sapiens FASN, OXSM; Mus musculus Fasn, Oxsm; Saccharomyces cerevisiae S288C CEM1, FAS2; Escherichia coli K-12 fabB; Arabidopsis thaliana KAS1, KAS2, KAS]; fatty-acid synthase system (EC 2.3.1.85) [Homo sapiens FASN; Mus musculus Fasn]; fatty-acyl-CoA synthase system (EC 2.3.1.86) [Saccharomyces cerevisiae S288C FAS1, FAS2]
   note: natural substrates
   ids: KEGG R04968; MetaCyc RXN-9539; SABIO-RK 4606; BRENDA BS320873
15. Malonyl-[acyl-carrier protein] + Decanoyl-[acp] <=> 3-Oxododecanoyl-[acp] + CO2 + Holo-[acyl-carrier protein]
   enzyme:  (EC 2.3.1); beta-ketoacyl-[acyl-carrier-protein] synthase II (EC 2.3.1.179) [Escherichia coli K-12 fabF; Bacillus subtilis subsp. subtilis str. 168 fabF]; beta-ketoacyl-[acyl-carrier-protein] synthase I (EC 2.3.1.41) [Homo sapiens FASN, OXSM; Mus musculus Fasn, Oxsm; Saccharomyces cerevisiae S288C CEM1, FAS2; Escherichia coli K-12 fabB; Arabidopsis thaliana KAS1, KAS2, KAS]; fatty-acid synthase system (EC 2.3.1.85) [Homo sapiens FASN; Mus musculus Fasn]; fatty-acyl-CoA synthase system (EC 2.3.1.86) [Saccharomyces cerevisiae S288C FAS1, FAS2]
   note: natural substrates
   ids: KEGG R04963; MetaCyc RXN-9531; SABIO-RK 4601
16. trans-but-2-enoyl-[acyl-carrier protein] + NADH = butanoyl-[acyl-carrier protein] + NAD+
   enzyme:  (EC 2.3.1); enoyl-[acyl-carrier-protein] reductase (NADH) (EC 1.3.1.9) [Saccharomyces cerevisiae S288C FAS1; Escherichia coli K-12 fabI; Arabidopsis thaliana MOD1; Bacillus subtilis subsp. subtilis str. 168 fabI]
   note: natural substrates
   ids: KEGG R04429; MetaCyc RXN-9657; SABIO-RK 4116; BRENDA BS374746
17. (3R)-3-Hydroxybutanoyl-[acyl-carrier protein] <=> But-2-enoyl-[acyl-carrier protein] + H2O
   enzyme:  (EC 4.2.1); 3-hydroxyacyl-[acyl-carrier-protein] dehydratase (EC 4.2.1.59) [Homo sapiens FASN, HTD2; Mus musculus Fasn; Saccharomyces cerevisiae S288C FAS1; Escherichia coli K-12 fabA, fabZ; Arabidopsis thaliana MTHD; Bacillus subtilis subsp. subtilis str. 168 fabZ];  (EC 2.3.1); fatty-acid synthase system (EC 2.3.1.85) [Homo sapiens FASN; Mus musculus Fasn]; fatty-acyl-CoA synthase system (EC 2.3.1.86) [Saccharomyces cerevisiae S288C FAS1, FAS2]
   note: natural substrates
   ids: KEGG R04428; MetaCyc 4.2.1.58-RXN
18. (3R)-3-Hydroxytetradecanoyl-[acyl-carrier protein] <=> trans-Tetradec-2-enoyl-[acp] + H2O
   enzyme:  (EC 2.3.1); fatty-acid synthase system (EC 2.3.1.85) [Homo sapiens FASN; Mus musculus Fasn]; fatty-acyl-CoA synthase system (EC 2.3.1.86) [Saccharomyces cerevisiae S288C FAS1, FAS2];  (EC 4.2.1); 3-hydroxyacyl-[acyl-carrier-protein] dehydratase (EC 4.2.1.59) [Homo sapiens FASN, HTD2; Mus musculus Fasn; Saccharomyces cerevisiae S288C FAS1; Escherichia coli K-12 fabA, fabZ; Arabidopsis thaliana MTHD; Bacillus subtilis subsp. subtilis str. 168 fabZ]
   note: natural substrates
   ids: KEGG R04568; MetaCyc RXN-9537
19. Hexanoyl-[acp] + NAD+ <=> trans-Hex-2-enoyl-[acp] + NADH + H+
   enzyme:  (EC 2.3.1); enoyl-[acyl-carrier-protein] reductase (NADH) (EC 1.3.1.9) [Saccharomyces cerevisiae S288C FAS1; Escherichia coli K-12 fabI; Arabidopsis thaliana MOD1; Bacillus subtilis subsp. subtilis str. 168 fabI]
   note: natural substrates
   ids: KEGG R04955; MetaCyc RXN-9658
20. Tetradecanoyl-[acp] + NAD+ <=> trans-Tetradec-2-enoyl-[acp] + NADH + H+
   enzyme: enoyl-[acyl-carrier-protein] reductase (NADH) (EC 1.3.1.9) [Saccharomyces cerevisiae S288C FAS1; Escherichia coli K-12 fabI; Arabidopsis thaliana MOD1; Bacillus subtilis subsp. subtilis str. 168 fabI];  (EC 2.3.1)
   note: natural substrates
   ids: KEGG R04966; MetaCyc RXN-9662
21. Hexadecanoyl-[acp] + NAD+ <=> trans-Hexadec-2-enoyl-[acp] + NADH + H+
   enzyme:  (EC 2.3.1); enoyl-[acyl-carrier-protein] reductase (NADH) (EC 1.3.1.9) [Saccharomyces cerevisiae S288C FAS1; Escherichia coli K-12 fabI; Arabidopsis thaliana MOD1; Bacillus subtilis subsp. subtilis str. 168 fabI]
   note: natural substrates
   ids: KEGG R04969; MetaCyc RXN-9663
22. (3R)-3-hydroxyhexadecanoyl-[acp] = H2O + (2E)-hexadec-2-enoyl-[acp]
   enzyme: 3-hydroxyacyl-[acyl-carrier-protein] dehydratase (EC 4.2.1.59) [Homo sapiens FASN, HTD2; Mus musculus Fasn; Saccharomyces cerevisiae S288C FAS1; Escherichia coli K-12 fabA, fabZ; Arabidopsis thaliana MTHD; Bacillus subtilis subsp. subtilis str. 168 fabZ]
   note: The enzyme is specific for 3-hydroxyacyl-[acyl-carrier protein] derivatives (C12 to C16), and has the highest activity on the C16 derivative.; natural substrates
   ids: MetaCyc 4.2.1.61-RXN
23. (3R)-3-hydroxyhexadecanoyl-[acp] + NADP+ = 3-oxohexadecanoyl-[acp] + NADPH + H+
   enzyme: 3-oxoacyl-[acyl-carrier-protein] reductase (EC 1.1.1.100) [Homo sapiens CBR4, FASN; Mus musculus Cbr4, Fasn; Saccharomyces cerevisiae S288C OAR1, FAS2; Escherichia coli K-12 fabG; Arabidopsis thaliana At1g24360; Bacillus subtilis subsp. subtilis str. 168 fabG]
   note: natural substrates
   ids: MetaCyc RXN-9540
24. (3R)-3-hydroxyhexanoyl-[acp] + NADP+ = 3-oxohexanoyl-[acp] + NADPH + H+
   enzyme: 3-oxoacyl-[acyl-carrier-protein] reductase (EC 1.1.1.100) [Homo sapiens CBR4, FASN; Mus musculus Cbr4, Fasn; Saccharomyces cerevisiae S288C OAR1, FAS2; Escherichia coli K-12 fabG; Arabidopsis thaliana At1g24360; Bacillus subtilis subsp. subtilis str. 168 fabG]
   note: natural substrates
   ids: MetaCyc RXN-9518
25. (3R)-3-hydroxyhexanoyl-[acp] = (2E)-hex-2-enoyl-[acp] + H2O
   enzyme: 3-hydroxyacyl-[acyl-carrier-protein] dehydratase (EC 4.2.1.59) [Homo sapiens FASN, HTD2; Mus musculus Fasn; Saccharomyces cerevisiae S288C FAS1; Escherichia coli K-12 fabA, fabZ; Arabidopsis thaliana MTHD; Bacillus subtilis subsp. subtilis str. 168 fabZ]
   note: natural substrates
   ids: MetaCyc RXN-9520
26. (3R)-3-hydroxydodecanoyl-[acp] + NADP+ = 3-oxododecanoyl-[acp] + NADPH + H+
   enzyme: 3-oxoacyl-[acyl-carrier-protein] reductase (EC 1.1.1.100) [Homo sapiens CBR4, FASN; Mus musculus Cbr4, Fasn; Saccharomyces cerevisiae S288C OAR1, FAS2; Escherichia coli K-12 fabG; Arabidopsis thaliana At1g24360; Bacillus subtilis subsp. subtilis str. 168 fabG]
   note: natural substrates
   ids: MetaCyc RXN-9532
27. (3R)-3-hydroxydodecanoyl-[acp] = (2E)-dodec-2-enoyl-[acp] + H2O
   enzyme: 3-hydroxyacyl-[acyl-carrier-protein] dehydratase (EC 4.2.1.59) [Homo sapiens FASN, HTD2; Mus musculus Fasn; Saccharomyces cerevisiae S288C FAS1; Escherichia coli K-12 fabA, fabZ; Arabidopsis thaliana MTHD; Bacillus subtilis subsp. subtilis str. 168 fabZ]
   note: natural substrates
   ids: MetaCyc RXN-9533
28. ATP + dodecanoate + CoA = AMP + diphosphate + dodecanoyl-CoA
   enzyme: biotin-CoA ligase (EC 6.2.1.11); medium-chain acyl-CoA ligase (EC 6.2.1.2) [Homo sapiens ACSM2A, ACSM2B, ACSF2, ACSL3, ACSL6, ACSM1, ACSM3, ACSM4, ACSM5, ACSM6; Mus musculus Acsf2, Acsl3, Acsl6, Acsm1, Acsm2, Acsm3, Acsm4, Acsm5; Arabidopsis thaliana AAE11, AAE7]; long-chain-fatty-acid-CoA ligase (EC 6.2.1.3) [Homo sapiens ACSBG1, ACSBG2, ACSL1, ACSL3, ACSL4, ACSL5, ACSL6, SLC27A1, SLC27A2, SLC27A3, SLC27A4, SLC27A5; Mus musculus Acsbg1, Acsbg2, Acsl1, Acsl3, Acsl4, Acsl5, Acsl6, Slc27a1, Slc27a2, Slc27a3, Slc27a4, Slc27a5; Saccharomyces cerevisiae S288C FAA1, FAA2, FAA3, FAA4; Escherichia coli K-12 fadD; Arabidopsis thaliana LACS1, LACS2, LACS3, LACS4, LACS5, LACS6, LACS7, LACS8, LACS9; Bacillus subtilis subsp. subtilis str. 168 lcfA, lcfB]; OPC-8:CoA ligase (EC 6.2.1.B3); firefly luciferase (EC 1.13.12.7)
   note: natural substrates
   ids: MetaCyc RXN-16393; SABIO-RK 10951; BRENDA BS205
29. 3-oxooctanoyl-[acyl-carrier protein] + NADPH = (R)-3-hydroxyoctanoyl-[acyl-carrier protein] + NADP+
   enzyme:  (EC 2.3.1); fatty-acid synthase system (EC 2.3.1.85) [Homo sapiens FASN; Mus musculus Fasn]; fatty-acyl-CoA synthase system (EC 2.3.1.86) [Saccharomyces cerevisiae S288C FAS1, FAS2];  (EC 1.1.1); 3-oxoacyl-[acyl-carrier-protein] reductase (EC 1.1.1.100) [Homo sapiens CBR4, FASN; Mus musculus Cbr4, Fasn; Saccharomyces cerevisiae S288C OAR1, FAS2; Escherichia coli K-12 fabG; Arabidopsis thaliana At1g24360; Bacillus subtilis subsp. subtilis str. 168 fabG]
   note: natural substrates
   ids: KEGG R04536; MetaCyc RXN-9524; BRENDA BS460625
30. 3-oxodecanoyl-[acyl-carrier protein] + NADPH = (R)-3-hydroxydecanoyl-[acyl-carrier protein] + NADP+
   enzyme:  (EC 1.1.1); 3-oxoacyl-[acyl-carrier-protein] reductase (EC 1.1.1.100) [Homo sapiens CBR4, FASN; Mus musculus Cbr4, Fasn; Saccharomyces cerevisiae S288C OAR1, FAS2; Escherichia coli K-12 fabG; Arabidopsis thaliana At1g24360; Bacillus subtilis subsp. subtilis str. 168 fabG];  (EC 2.3.1); fatty-acid synthase system (EC 2.3.1.85) [Homo sapiens FASN; Mus musculus Fasn]; fatty-acyl-CoA synthase system (EC 2.3.1.86) [Saccharomyces cerevisiae S288C FAS1, FAS2]
   note: natural substrates
   ids: KEGG R04534; MetaCyc RXN-9528; BRENDA BS460621
31. 3-oxotetradecanoyl-[acyl-carrier protein] + NADPH = (R)-3-hydroxytetradecanoyl-[acyl-carrier protein] + NADP+
   enzyme:  (EC 1.1.1); 3-oxoacyl-[acyl-carrier-protein] reductase (EC 1.1.1.100) [Homo sapiens CBR4, FASN; Mus musculus Cbr4, Fasn; Saccharomyces cerevisiae S288C OAR1, FAS2; Escherichia coli K-12 fabG; Arabidopsis thaliana At1g24360; Bacillus subtilis subsp. subtilis str. 168 fabG];  (EC 2.3.1); fatty-acid synthase system (EC 2.3.1.85) [Homo sapiens FASN; Mus musculus Fasn]; fatty-acyl-CoA synthase system (EC 2.3.1.86) [Saccharomyces cerevisiae S288C FAS1, FAS2]
   note: natural substrates
   ids: KEGG R04566; MetaCyc RXN-9536; BRENDA BS460626
Gene names in square brackets are Swiss-Prot proteins with that EC number.